MNXR171221: malonyl-CoA/(S)-methylmalonyl-CoA:4-nitrobenzoyl-CoA (methyl)malonyltransferase (demethyldeoxyspectinabilin-forming)

Reaction: malonyl-CoA (MNXM1106093) + 6 (S)-methylmalonyl-CoA (MNXM1107904) + 12 H(+) (MNXM1) + 6 NADPH (MNXM738702) + 4-nitrobenzoyl-CoA (MNXM746895) = 7 CO2 (MNXM13) + 6 NADP(+) (MNXM5) + 8 CoA (MNXM727276) + demethyldeoxyspectinabilin (MNXM746896) + 5 H2O (WATER)
Mass and charge balanced.
Compounds:
- malonyl-CoA (MNXM1106093; chebi:57384), C24H33N7O19P3S, charge -5, SMILES CC(C)(COP(=O)([O-])OP(=O)([O-])OC[C@H]1O[C@@H](N2C=NC3=C2N=CN=C3N)[C@H](O)[C@@H]1OP(=O)([O-])[O-])[C@@H](O)C(=O)NCCC(=O)NCCSC(=O)CC(=O)[O-]
- (S)-methylmalonyl-CoA (MNXM1107904; chebi:57327), C25H35N7O19P3S, charge -5, SMILES C[C@@H](C(=O)[O-])C(=O)SCCNC(=O)CCNC(=O)[C@H](O)C(C)(C)COP(=O)([O-])OP(=O)([O-])OC[C@H]1O[C@@H](N2C=NC3=C2N=CN=C3N)[C@H](O)[C@@H]1OP(=O)([O-])[O-]
- H(+) (MNXM1; mnx:PROTON), H, charge 1, SMILES [H+]
- NADPH (MNXM738702; chebi:57783), C21H26N7O17P3, charge -4, SMILES NC(=O)C1=CN([C@@H]2O[C@H](COP(=O)([O-])OP(=O)([O-])OC[C@H]3O[C@@H](N4C=NC5=C4N=CN=C5N)[C@H](OP(=O)([O-])[O-])[C@@H]3O)[C@@H](O)[C@H]2O)C=CC1
- 4-nitrobenzoyl-CoA (MNXM746895; chebi:142871), C28H35N8O19P3S, charge -4, SMILES CC(C)(COP(=O)([O-])OP(=O)([O-])OC[C@H]1O[C@@H](N2C=NC3=C2N=CN=C3N)[C@H](O)[C@@H]1OP(=O)([O-])[O-])[C@@H](O)C(=O)NCCC(=O)NCCSC(=O)C1=CC=C([N+](=O)[O-])C=C1
- CO2 (MNXM13; chebi:16526), CO2, charge 0, SMILES O=C=O
- NADP(+) (MNXM5; chebi:58349), C21H25N7O17P3, charge -3, SMILES NC(=O)C1=CC=C[N+]([C@@H]2O[C@H](COP(=O)([O-])OP(=O)([O-])OC[C@H]3O[C@@H](N4C=NC5=C4N=CN=C5N)[C@H](OP(=O)([O-])[O-])[C@@H]3O)[C@@H](O)[C@H]2O)=C1
- CoA (MNXM727276; chebi:57287), C21H32N7O16P3S, charge -4, SMILES CC(C)(COP(=O)([O-])OP(=O)([O-])OC[C@H]1O[C@@H](N2C=NC3=C2N=CN=C3N)[C@H](O)[C@@H]1OP(=O)([O-])[O-])[C@@H](O)C(=O)NCCC(=O)NCCS
- demethyldeoxyspectinabilin (MNXM746896; chebi:142872), C27H30NO5, charge -1, SMILES CC1=C([O-])OC(CC/C(C)=C/C(C)=C/C(C)=C/C(C)=C/C2=CC=C([N+](=O)[O-])C=C2)=C(C)C1=O
- H2O (WATER; mnx:WATER), H2O, charge 0, SMILES [H]O[H]
EC numbers: 2.3.1.290 (spectinabilin polyketide synthase system)

The same reaction in each source database:
- KEGG R12468 (malonyl-CoA/(S)-methylmalonyl-CoA:4-nitrobenzoyl-CoA (methyl)malonyltransferase (demethyldeoxyspectinabilin-forming)): 4-Nitrobenzoyl-CoA + Malonyl-CoA + 6 (S)-Methylmalonyl-CoA + 6 NADPH + 6 H+ <=> Demethyldeoxyspectinabilin + 7 CO2 + 8 CoA + 6 NADP+ + 5 H2O
- MetaCyc RXN-20242: 4-nitrobenzoyl-CoA + 6 (S)-methylmalonyl-CoA + malonyl-CoA + 6 NADPH + 13 H+ => demethyldeoxyspectinabilin + 7 CO2 + 8 coenzyme A + 6 NADP+ + 5 H2O
- Rhea 58944: 4-nitrobenzoyl-CoA + 6 (S)-methylmalonyl-CoA + malonyl-CoA + 6 NADPH + 12 H(+) = demethyldeoxyspectinabilin + 7 CO2 + 6 NADP(+) + 8 CoA + 5 H2O
